TICAM2 (Homo sapiens): relations recorded in PhosphoSitePlus

TICAM2 has its phosphorylation controlled by PRKCE [PMID 16757566].